Organism: Mycobacterium vanbaalenii PYR-1
Source: RegPrecise 3
Regulator type: Transcription factor
Regulation mode: repressor
Size: 4 genes in 2 operons
Method: comparative genomics reconstruction; positions are relative to the first gene's start codon

Regulated operons:
- COG2119. Site: GTTTTGGGGTAGCCGAACTC at -293 (score 5.2). Genes: COG2119 (Mvan_4708): Predicted manganese transporter, COG2119 family.
- mtsA-mtsB-mtsC. Site: GTTTTCGGTCACCCAAACTT at -61 (score 5.3). Genes: mtsA (Mvan_3371): Manganese ABC transporter, substrate-binding protein; mtsB (Mvan_3370): Manganese ABC transporter, ATP-binding protein; mtsC (Mvan_3369): Manganese ABC transporter, substrate-binding protein.

Regulon: MntR regulon
Biological process: Manganese homeostasis
Effector: Manganese ion, (Mn2+)
Regulator family: DtxR
Regulator locus tag: Mvan_2347
Regulog: MntR - Mycobacteriaceae
